SynGO synapse annotation of Rims1
GO-CAM causal activity model. Organism: Rattus norvegicus.
Rationale: Using STORM super resolution microscopy and well-validated antibodies, it is demonstrated that RIM1/2 is localized at the active zone, directly opposed to PSD95. RIM1/2 localization is very similar to other well-validated active zone components, including Munc13 and Bassoon (Figure 1). RIM1/2 localization is also shown to correlate with the location of vesicle fusion (Figure 2). 23/01/2017 Pim - The RIM antibody (anti-RIM1/2 (1:500; Synaptic Systems No. 140203) used in Fig. 1 has a non-selective RIM1/RIM2 specificity. - The authors mention identical results with a RIM1 specific antibody ("Similar distribution and nanocluster properties were found using a different antibody targeted towards a separate epitope in RIM1 (Extended Data Fig. 2d)"). - presynaptic localization of overexpressed RIM1 is shown in Fig.2 ("To assess these predictions, we mapped vesicle fusion sites relative to Eos3-tagged RIM1 using sequential PALM-pHuse imaging on the same live boutons (Fig. 2h, Extended Data Fig. 6d, e)") - Overall these data justify annotation against RIM1.. Experimental description: Dissociated hippocampal neurons from E18 SD rats of both sexes were prepared as described previously31.
Gene products: Rims1

Annotated activities:
1. activity of Rims1 [cell-based assay, immunodetection assay, super-resolution microscopy: PMID 27462810]
   occurs in: presynaptic active zone cytoplasmic component (part of glutamatergic synapse (part of hippocampal formation)) [PMID 27462810]